Pathway figure: Pathways involved in diabetes-induced EPCs toxicity and possible strategies to reverse EPCs damage during bone marrow mobilization
Paper: Strategies to Reverse Endothelial Progenitor Cell Dysfunction in Diabetes. Alessandra Petrelli, et al. Exp Diabetes Res. 2012;2012:471823. PMC3296202, Figure 1
Candidate Homo sapiens genes, from OCR of the figure and alias matching: ACE, MMP9, GLO1, ROS1, CXCR4

Caption: Pathways involved in diabetes-induced EPCs toxicity and possible strategies to reverse EPCs damage during bone marrow mobilization. EPCs recruited from bone marrow are here represented. Hyperglycemia alters CXCR-4/SDF-1α pathway, reduces VEGF levels, increases eNOS-mediated production of ROS and a reduction in cleaving enzymes activity. ACE inhibitors and GM-CSF administration improve bone marrow ability to shed EPCs in the periphery. Diabetes-specific metabolic alterations are in red, linked by red arrows to the pathways they interfere with. Red vertical arrows, next to intracellular or extracellular molecules, indicate that their concentration is diminished or increased in diabetic condition compared to nondiabetic status. Drugs with beneficial effect on EPCs are in green, linked by green arrows to the pathways they interact with. MMP-9: matrix metalloproteinase-9; GLO-1: glyoxalase-1; ROS: reactive oxygen species; NO: nitric oxide; eNOS: endothelial nitric oxide synthase; HIF1-α: hypoxia inducible factor 1-α; SDF-1α: stem cell-derived factor-1α; CXCR-4: C-X-C chemokine receptor type 4; VEGF: vascular endothelial growth factor; Kit-L: c-Kit ligand.
